Type: protein
Organism: Homo sapiens

Targets:
- [this protein] up-regulates TP53 (indirect). PMID 20940030
- [this protein] down-regulates NOTCH (protein family). PMID 12361602
- [this protein] up-regulates ITCH by binding. PMID 20818436
- [this protein] up-regulates TP53 by binding. PMID 18492217
- [this protein] down-regulates GLI1 by binding. PMID 20818436
- [this protein] down-regulates MDM2 by binding. PMID 20940030
- [this protein] destabilizes NOTCH1 by ubiquitination. PMID 12682059

Regulator: NUMB
Identifier: P49757
Protein name: Protein numb homolog